Reaction: UDP-N-acetyl-alpha-D-muramoyl-L-alanyl-L-glutamate + ATP + H2O = diphosphate + H(+) + AMP + UDP-N-acetyl-alpha-D-muramoyl-L-alanyl-D-glutamate
Mass and charge balanced.

The same reaction in each source database:
- KEGG: ATP + UDP-N-acetyl-alpha-D-muramoyl-L-alanyl-L-glutamate + H2O <=> AMP + Diphosphate + UDP-N-acetylmuramoyl-L-alanyl-D-glutamate
- MetaCyc: UDP-N-acetyl-alpha-D-muramoyl-L-alanyl-L-glutamate + ATP + H2O => UDP-N-acetyl-alpha-D-muramoyl-L-alanyl-D-glutamate + AMP + diphosphate + H+
- Rhea: UDP-N-acetyl-alpha-D-muramoyl-L-alanyl-L-glutamate + ATP + H2O = UDP-N-acetyl-alpha-D-muramoyl-L-alanyl-D-glutamate + AMP + diphosphate + H(+)
- ModelSEED: H2O + ATP + UDP-N-acetyl-alpha-D-muramoyl-L-alanyl-L-glutamate = PPi + AMP + 2 H+ + UDP-N-acetylmuramoyl-L-alanyl-D-glutamate

Names: UDP-N-acetyl-alpha-D-muramoyl-L-alanyl-L-glutamate L-glutamate-epimerase; UDP-N-acetyl-alpha-D-muramoyl-L-alanyl-L-glutamate epimerase
EC numbers: 5.1.1.23 (UDP-N-acetyl-alpha-D-muramoyl-L-alanyl-L-glutamate epimerase); 5.1.1.e
Source identifiers: KEGG R12271, MetaCyc RXN-19252, Rhea 58812, ModelSEED rxn41387
MetaNetX MNXR171195
